MNXR116404: 3,5,3'-triiodo-L-thyronine 5-deiodinase

Reaction: 3,3',5-triiodo-L-thyronine + a reduced two electron carrier = iodide + 3,3'-diiodo-L-thyronine + Acceptor
Not balanced or not checked.
EC numbers: 1.21.99.3 (thyroxine 5-deiodinase); 1.97.1.11 (Transferred entry: 1.21.99.3)

The same reaction in each source database:
- MetaCyc RXN-10605: 3,5,3'-triiodo-L-thyronine + a reduced two electron carrier => 3,3'-diiodothyronine + iodide + an oxidized electron carrier + H+
- ModelSEED rxn20962 (3,5,3'-triiodo-L-thyronine 5-deiodinase; RXN-10605.c): T3 + Donor-H2 = H+ + I- + Acceptor + 2-amino-3-[4-(4-hydroxy-3-iodophenoxy)-3-iodophenyl]propanoic acid
- ModelSEED rxn20963 (3,5,3'-triiodo-L-thyronine 5-deiodinase; RXN-10605.e): T3 + Donor-H2 = H+ + I- + Acceptor + 2-amino-3-[4-(4-hydroxy-3-iodophenoxy)-3-iodophenyl]propanoic acid
